# MAPK13 (mitogen-activated protein kinase 13)

Organism: Mus musculus
Source: Phospho.ELM

Substrates and sites (1):
- Prkd1 (protein kinase D1): S203 NCSGVRRRRLSNVSLTGLGTV; PMID 19135240
